tmem16 phospholipid scramblase
Organism: Homo sapiens
Source: OmniPath, functional category of intercellular communication
Parent category: transporter

Members (3):
1. ANO6, ANO7, ANO9